# ATP-binding cassette, subfamily G (WHITE), member 4
KEGG ortholog K05680
Symbol: ABCG4

Pathways:
ABC transporters (map02010)

Functional classification:
KEGG Orthology (KO) > Brite Hierarchies > Protein families: signaling and cellular processes > Transporters
Transporters > ABC transporters, eukaryotic type > ABCG (White) subfamily > ABCG1, 4 subgroups

Genes in model organisms:
Homo sapiens (human): ABCG4
Mus musculus (house mouse): Abcg4
Drosophila melanogaster (fruit fly): CG5853, CG9664
Rattus norvegicus (rat): Abcg4
Danio rerio (zebrafish): abcg4a, abcg4b

Cross-references:
TC: 3.A.1.204

References:
Engel T et al. The human ABCG4 gene is regulated by oxysterols and retinoids in monocyte-derived macrophages. Biochem Biophys Res Commun 288:483-8 (2001) doi:10.1006/bbrc.2001.5756
